Smoke
Danio rerio, Comparative Toxicogenomics Database, MeSH D012906

Smoke results in decreased expression of mRNA:
- bdnf, cat, sod1 (PMID 39461675)

Smoke results in increased expression of mRNA:
- tnfa, tp53 (PMID 39461675)

Smoke results in decreased activity of protein:
- cat (PMID 39461675)

Smoke affects the expression of mRNA:
- il1b (PMID 39461675)

Effects on cell and tissue processes:
- Smoke results in increased apoptotic process, in Embryo, Nonmammalian (PMID 39461675)
- Smoke affects glutathione metabolic process, in Embryo, Nonmammalian (PMID 39461675)
- [Smoke affects glutathione metabolic process] which results in decreased abundance of Glutathione, in Embryo, Nonmammalian (PMID 39461675)
- Smoke results in decreased lactate dehydrogenase activity, in Embryo, Nonmammalian (PMID 39461675)
- Smoke results in decreased larval locomotory behavior, in Embryo, Nonmammalian (PMID 39461675)
- Smoke results in increased lipid droplet formation, in Embryo, Nonmammalian, Intracellular Space (PMID 39461675)
- Smoke results in increased lipid oxidation, in Embryo, Nonmammalian (PMID 39461675)
- Smoke results in decreased locomotion involved in locomotory behavior, in Embryo, Nonmammalian (PMID 39461675)
- Smoke results in increased negative regulation of heart rate, in Embryo, Nonmammalian (PMID 39461675)
- Smoke affects pericardium morphogenesis, in Embryo, Nonmammalian, Pericardium (PMID 39461675)
- Smoke results in increased reactive oxygen species metabolic process, in Embryo, Nonmammalian (PMID 39461675)
- [Smoke results in increased reactive oxygen species metabolic process] which results in increased abundance of Reactive Oxygen Species, in Embryo, Nonmammalian (PMID 39461675)
- Smoke affects skeletal system morphogenesis, in Embryo, Nonmammalian (PMID 39461675)
- Smoke results in decreased superoxide dismutase activity, in Embryo, Nonmammalian (PMID 39461675)
